MNXR153870: Glucuronidation of 2-hydroxy-atorvastatin-lactone in hepatocytes

Reaction: UDP (MNXM1102128) + 2-hydroxy-atorvastatin-lactone-glucuronide (MNXM744414) = UDP-alpha-D-glucuronate (MNXM1104890) + 2-hydroxy-atorvastatin-lactone / ortho-hydroxy-atorvastatin lactone (MNXM744413)
Mass and charge balanced.

The same reaction in each source database:
- BiGG 2HATVLACGLUChr (Glucuronidation of 2-hydroxy-atorvastatin-lactone in hepatocytes): H+ + UDP C9H11N2O12P2 + 2-hydroxy-atorvastatin-lactone-glucuronide = UDP-D-glucuronate + 2-hydroxy-atorvastatin-lactone / ortho-hydroxy-atorvastatin lactone
- VMH 2HATVLACGLUChr: UDP-D-glucuronate + 2-hydroxy-atorvastatin-lactone / ortho-hydroxy-atorvastatin lactone => h + UDP + 2-hydroxy-atorvastatin-lactone-glucuronide
